7,8-dihydroneopterin triphosphate biosynthesis in Synechocystis sp. (strain ATCC 27184 / PCC 6803 / Kazusa)

Class: Cofactor biosynthesis

Sub-pathway: 7,8-dihydroneopterin triphosphate from GTP
Step 1 of 1: GTP cyclohydrolase 1, gene folE (slr0426), UniProt Q55759, EC 3.5.4.16
  GTP + H2O = 7,8-dihydroneopterin 3'-triphosphate + formate + H(+) [RHEA:17473]
